lysylproline
Rattus norvegicus, Comparative Toxicogenomics Database, MeSH C039356

Effects on cell and tissue processes:
- [[Selenium deficiency co-treated with T-2 Toxin] affects peptide metabolic process] which results in decreased abundance of lysylproline, in Heart (PMID 38796086)
